phytochromobilin biosynthesis

Organisms with evidence: Gloeobacter violaceus, Pseudomonas aeruginosa, Neisseria meningitidis, Synechocystis sp. PCC 6803, Arabidopsis thaliana, Corynebacterium diphtheriae, Nostoc sp. PCC 7120 = FACHB-418, Parasynechococcus marenigrum WH 8102, Prochlorococcus phage P-SSM2
Source: MetaCyc

Steps:
1. protoheme + 3 oxygen + 6 reduced ferredoxin [iron-sulfur] cluster + 8 H+ => (Z,Z)-biliverdin-IX α + Fe2+ + carbon monoxide + 6 oxidized ferredoxin [iron-sulfur] cluster + 3 H2O (EC 1.14.15.20; RXN-17523)
   enzyme: heme oxygenase [Gloeobacter violaceus], encoded by ho1 (Q7NNK1)
   enzyme: heme oxygenase [Pseudomonas aeruginosa], encoded by bphO (Q9HWR4); cofactors: heme b
   enzyme: heme oxygenase [Neisseria meningitidis], encoded by hemO (Q9RGD9); cofactors: heme b
   enzyme: heme oxygenase [Synechocystis sp. PCC 6803], encoded by pbsA1 (sll1184)
   enzyme: heme oxygenase, gene not recorded
   enzyme: heme oxygenase [Arabidopsis thaliana], encoded by HO1 (At2g26670), HO3 (At1g69720), HO4 (At1g58300); located in chloroplast
   enzyme: heme oxygenase [Corynebacterium diphtheriae], encoded by hmuO (DIP1669); cofactors: heme b
   enzyme: heme oxygenase [Nostoc sp. PCC 7120], encoded by pbsA1 (all1897)
   enzyme: heme oxygenase [Parasynechococcus marenigrum WH 8102], encoded by ho1 (Q7U9T2)
   enzyme: heme oxygenase [Prochlorococcus phage P-SSM2], encoded by ho1
2. (Z,Z)-biliverdin-IX α + 2 reduced ferredoxin [iron-sulfur] cluster + 2 H+ => (3Z)-phytochromobilin + 2 oxidized ferredoxin [iron-sulfur] cluster (EC 1.3.7.4; 1.3.7.4-RXN)
   enzyme: phytochromobilin:ferredoxin oxidoreductase [Arabidopsis thaliana], encoded by HY2 (At3g09150)
3. (3Z)-phytochromobilin => (3E)-phytochromobilin (EC 5.2.1.-; RXN-13968)
   no enzyme is linked to this step in the database

Genes (9): ho1, bphO, hemO, pbsA1, HO1, hmuO, HO3, HO4, HY2

Identifier: PWY-7170
Pathway class: Phycobilin Biosynthesis
Linked pathways: protoheme -> heme b biosynthesis I (aerobic)
Expected taxonomic range: Chlorophyta; Viridiplantae
Key reactions: phytochromobilin:ferredoxin oxidoreductase
